Possible model for CCL5-mediated mRNA translation in CD4+ T cells
CCL5-mediated T-cell chemotaxis involves the initiation of mRNA translation through mTOR/4E-BP1. Thomas T. Murooka, et al. Blood. 2008 May 15;111(10):4892-4901. PMC2384123, F8

Possible model for CCL5-mediated mRNA translation in CD4+ T cells. CCL5 activates the mTOR pathway and subsequent phosphorylation of p70 S6K1 and 4E-BP1. Hyperphosphorylation of 4E-BP1 leads to its release from eIF4E where it binds to eIF4G to form the eIF4F initiation complex. Through eIF4E, eIF4F binds to the mRNA 5′-cap structure and facilitates ribosome binding and unwinding secondary structure in the 5′-UTR. Translation initiation leads to a rapid up-regulation of cyclin D1 and MMP-9 protein levels to “prime” T cells for directed cell migration. S6K1 has been shown to phosphorylate eIF4B (RNA-binding protein that enhances activity of the eIF4A helicase) in response to insulin ().

Possible Homo sapiens genes, matched automatically to the figure's text: CCL5, CCR5, MTOR, EIF4E, CCND1, EIF4B
